# NGF
Organism: Homo sapiens
Protein name: Beta-nerve growth factor

Receptors in cell-cell communication lists:
1. NGFR (Tumor necrosis factor receptor superfamily member 16): listed by Baccin 2019 (via LIANA), CellCall (via LIANA), CellChatDB (via LIANA), CellChatDB v2, CellPhoneDB (via LIANA), CellPhoneDB v5, CellTalkDB, Cellinker (via LIANA), ConnectomeDB2025, EMBRACE (via LIANA), Guide to Pharmacology (via LIANA), HPMR (via LIANA), Kirouac 2010 (via LIANA), LIANA consensus, LRdb, NicheNet v1, NicheNet v2, OmniPath ligrecextra, Pavlicev 2017, Qiao 2014, Ramilowski 2015, connectomeDB2020, iTALK; NGF signalling; secreted signaling; KEGG: hsa04060; Signaling by Beta-nerve growth factor; ligand-receptor; secreted ligand; literature supported; stimulation; growth factor; PMID 11114882, 14985763, 2157470, 1372492, 1714587, 16893414, 10764727, 15258592, 11729324, 22227462, 3037029, 14699954, 2172988, 24224055, 9775403, 15131306
2. NTRK1 (High affinity nerve growth factor receptor): listed by Baccin 2019 (via LIANA), CellCall (via LIANA), CellChatDB (via LIANA), CellChatDB v2, CellPhoneDB (via LIANA), CellPhoneDB v5, CellTalkDB, Cellinker (via LIANA), ConnectomeDB2025, EMBRACE (via LIANA), HPMR (via LIANA), Kirouac 2010 (via LIANA), LIANA consensus, LRdb, NicheNet v1, NicheNet v2, OmniPath ligrecextra, Pavlicev 2017, Qiao 2014, Ramilowski 2015, connectomeDB2020, iTALK; NT signalling; secreted signaling; Signaling by Beta-nerve growth factor; ligand-receptor; secreted ligand; literature supported; stimulation; growth factor; PMID 27908981, 10490030, 14985763, 2157470, 7679912, 9857023, 27229480, 8155326, 9547236, 22666365, 9290260, 19126759, 11729324, 10713102, 12067229, 9083066, 23772401, 11114882, 29325876, 17409494, 1706478, 17404842, 1849459, 24224055, 17196528, 28090201, 30808933, 31871542, 11738045, 17145710, 25611061, 9775403
3. SORCS3 (VPS10 domain-containing receptor SorCS3): listed by Baccin 2019 (via LIANA), CellTalkDB, Cellinker (via LIANA), ConnectomeDB2025, EMBRACE (via LIANA), ICELLNET v2, LIANA consensus, LRdb, NicheNet v1, OmniPath ligrecextra, Qiao 2014, Ramilowski 2015, connectomeDB2020, iTALK; secreted ligand; literature supported; predicted; growth factor; PMID 15710408
4. SORT1 (Sortilin): listed by CellPhoneDB v5, CellTalkDB, Cellinker (via LIANA), EMBRACE (via LIANA), HPMR (via LIANA), LIANA consensus, LRdb, NicheNet v1, NicheNet v2, OmniPath ligrecextra, Qiao 2014, Ramilowski 2015, connectomeDB2020, iTALK; Signaling by Beta-nerve growth factor; ligand-receptor; secreted ligand; literature supported; growth factor; PMID 14985763, 20159974, 19122660
5. MAGED1 (Melanoma-associated antigen D1): listed by CellTalkDB, EMBRACE (via LIANA), LIANA consensus, LRdb, OmniPath ligrecextra, Ramilowski 2015, iTALK; putative; growth factor; PMID 32196115
6. KIDINS220 (Kinase D-interacting substrate of 220 kDa): listed by CellTalkDB, LIANA consensus, LRdb, OmniPath ligrecextra, Ramilowski 2015, iTALK; putative; stimulation; growth factor; PMID 32196115
7. SORCS2 (VPS10 domain-containing receptor SorCS2): listed by CellTalkDB, ConnectomeDB2025, LIANA consensus, NicheNet v1; inferred from the human pair; predicted; PMID 30061605
8. BEX3 (Protein BEX3): listed by CellTalkDB, LIANA consensus, OmniPath ligrecextra; PMID 32196115
9. ERBB2 (Receptor tyrosine-protein kinase erbB-2): listed by CellCall (via LIANA), Cellinker (via LIANA), LIANA consensus
10. NGFRAP1: listed by LRdb, Ramilowski 2015, iTALK; putative; growth factor
11. TRPV1 (Transient receptor potential cation channel subfamily V member 1): listed by CellTalkDB, LIANA consensus, NicheNet v1; predicted; PMID 17074976
12. ROR1 (Inactive tyrosine-protein kinase transmembrane receptor ROR1): listed by NicheNet v1, Qiao 2014; predicted
13. NCSTN (Nicastrin): listed by NicheNet v1; predicted
14. PIK3CB (Phosphatidylinositol 4,5-bisphosphate 3-kinase catalytic subunit beta isoform): listed by NicheNet v1; predicted